Candidate Homo sapiens genes, from OCR of the figure and alias matching: BNIP3, SIRT3, SOD2
Candidate Mus musculus genes, from OCR of the figure and alias matching: Bnip3, Sirt3, Sod2

Caption: The potential mechanism pathway of SIRT3 rs28365927 to increase the risk of NAFLD. Sirtuin3 rs28365927 may leads to the production of reactive oxygen species (ROS) by decreasing the activity of MRC, inactivating the ERK-CREB pathway and reducing the activity of MTP/LCAD/SOD2, and the production of ROS leads to the death of liver cells, which in turn leads to an increase in serum ALT levels [, –, –]. Abbreviations: SIRT3, Sirtuin3; MRC,mitochondrial respiratory chain; ROS, reactive oxygen species; ERK,extracellular signal regulated kinase; CREB,the cAMP response element binding protein; Bnip3,BCL2 interacting protein 3; MTP,mitochondrial trifunctional protein; LCAD,long chain acyl coa dehydrogenase; SOD2,superoxide dismutase 2; NAFLD,Non-alcoholic fatty liver disease
Paper: Sirtuin3 rs28365927 functional variant confers to the high risk of non-alcoholic fatty liver disease in Chinese Han population. Li-jie Chen, et al. Lipids Health Dis. 2021;20:92. PMC8390275, F5
Pathway figure: Sirtuin3 rs28365927 functional variant confers to the high risk of non-alcoholic fatty liver disease in Chinese Han population
